Curated chemical-gene interactions, Comparative Toxicogenomics Database
Organism: organism not stated

Interactions in context:
- the compound promotes the reaction [Phosphates affects the folding of APP protein] (PMID 10400240)
- the compound promotes the reaction [Phosphates promotes the reaction [APP protein binds to APP protein]] (PMID 10400240)

Compound: tris(acetylacetonate) aluminum(III) (MeSH C058508)
